Relations of Homo sapiens HNRNPCP1 in Comparative Toxicogenomics Database, through Pathway Commons

HNRNPCP1 is affected by acrylamide [PMID 32763439].